tspan36 (ZFIN:ZDB-GENE-040718-248)
Organism: Danio rerio
Type: Gene Ontology causal activity model

Annotated activities:
- tspan36 acts causally upstream of or within pigmentation [mutant phenotype: PMID 24734316]